GAS6/AXL signaling promotes M2 microglia efferocytosis to alleviate neuroinflammation in sepsis-associated encephalopathy
GAS6/AXL signaling promotes M2 microglia efferocytosis to alleviate neuroinflammation in sepsis-associated encephalopathy. Yuedong Tang, et al. Cell Death Discov. 2025;11(NA). PMC12144116, F0

GAS6/AXL Pathway Reduces Neuroinflammation in SAE via Regulation of Anti-Inflammatory and Efferocytic Function in M2 Microglia

Text mining of the figure suggests these Homo sapiens genes: AXL, RAC1, GAS6, STAT3, SP1
